MNXR134655: reaction in the MetaNetX namespace

Reaction: malonyl-CoA (MNXM1106093) + methylmalonyl-CoA (MNXM1107905) + propanoyl-CoA (MNXM1364266) = CO2 (MNXM13) + CoA (MNXM727276) + narbonolide (MNXM7588)
Not balanced or not checked.

The same reaction in each source database:
- ModelSEED rxn04320: Malonyl-CoA + Propionyl-CoA + Methylmalonyl-CoA = CoA + CO2 + Narbonolide
